MetaCyc pathway: asperlicin E biosynthesis

3 reactions in ModelSEED biochemistry, ordered through shared intermediates.

1. rxn42162 | unnamed reaction | 3 ATP + L-Tryptophan + 2 Anthranilate => H2O + 3 PPi + 3 AMP + H+ + (7S)-7-(1H-Indol-3-ylmethyl)quinazolino[3,2-d][1,4]benzodiazepine-6,9(7H,14H)-dione
2. rxn44463 | unnamed reaction | 3 ATP + L-Tryptophan + 2 Anthranilate => H2O + 3 PPi + 3 AMP + H+ + (7S)-7-(1H-Indol-3-ylmethyl)-6,7-dihydroquinazolino[3,2-a][1,4]benzodiazepine-5,13-dione
3. rxn48078 | unnamed reaction | O2 + H+ + NADH-P-OR-NOP + (7S)-7-(1H-Indol-3-ylmethyl)-6,7-dihydroquinazolino[3,2-a][1,4]benzodiazepine-5,13-dione <=> H2O + NAD-P-OR-NOP + (12aR,17bS,18aS)-17b-Hydroxy-13,17b,18,18a-tetrahydro-11H-indolo[3',2':4,5]pyrrolo[2,1-c]quinazolino[3,2-a][1,4]benzodiazepine-5,11(12aH)-dione | EC 1.14.13.216

Classes: Alkaloid Biosynthesis; Nitrogen-Containing Secondary Compound Biosynthesis; Secondary Metabolite Biosynthesis